Ortholog: ribonucleases P/MRP protein subunit RPP40
KEGG ortholog K14530
Symbol: RPP40
EC: 3.1.26.5

## Pathways
* Ribosome biogenesis in eukaryotes (map03008)

## Functional classification
* KEGG Orthology (KO) > Brite Hierarchies > Protein families: genetic information processing > Ribosome biogenesis
* KEGG Orthology (KO) > Brite Hierarchies > Protein families: genetic information processing > Transfer RNA biogenesis
* KEGG Orthology (KO) > Brite Hierarchies > Protein families: genetic information processing > Mitochondrial biogenesis
* Enzymes > 3. Hydrolases > 3.1  Acting on ester bonds > 3.1.26  Endoribonucleases producing 5'-phosphomonoesters > 3.1.26.5  ribonuclease P
* Ribosome biogenesis > Eukaryotic type > Pre-60S particles > RNases > RNase MRP
* Transfer RNA biogenesis > Eukaryotic type > 5'processing factors > Ribonucrease P
* Mitochondrial biogenesis > Mitochondrial DNA transcription, translation, and replication factors > Mitochondrial transcription and translation factors > RNase MRP

## Genes in model organisms
* Homo sapiens (human): RPP40
* Mus musculus (house mouse): Rpp40
* Rattus norvegicus (rat): Rpp40
* Danio rerio (zebrafish): rpp40
* Schizosaccharomyces pombe (fission yeast): rpp40

## Cross-references
* GO: 0004526

## References
* Welting TJ et al. Mutual interactions between subunits of the human RNase MRP ribonucleoprotein complex. Nucleic Acids Res 32:2138-46 (2004) doi:10.1093/nar/gkh539
